Nonanoate (cpd01126) in ModelSEED biochemistry

formula C9H17O2, charge -1, mass 157.0; SMILES CCCCCCCCC(=O)[O-]; InChIKey FBUKVWPVBMHYJY-UHFFFAOYSA-M

Synonyms: 1-nonanoate; 1-octanecarboxylate; CH3-[CH2]7-COO(-); Nonanoic acid; Pelargonic acid; n-nonanoate; n-nonanoic acid; nonanoic acid

KEGG C01601; MetaCyc CPD-8505; ChEBI 32361; BiGG nona

Formed in:
- H2O + NAD + nonanal => NADH + 2 H+ + Nonanoate (rxn09977, EC 1.2.1.5)
- H2O + NADP + nonanal => NADPH + 2 H+ + Nonanoate (rxn36588, EC 1.2.1.5)
- H2O + NADP + (3Z)-nonenal => NADPH + Nonanoate (rxn36589, EC 1.2.1.5)
- H2O + NAD + (3Z)-nonenal => NADH + Nonanoate (rxn36590, EC 1.2.1.5)
- H2O + NADP + 2 H+ + 3,6-Nonadienal => NADPH + Nonanoate (rxn36591, EC 1.2.1.5)
- H2O + NAD + 2 H+ + 3,6-Nonadienal => NADH + Nonanoate (rxn36592, EC 1.2.1.5)
- H2O + 1-octadecanoyl-2-nonanoyl-sn-glycero-3-phosphocholine => H+ + Nonanoate + 1-18:0-lysoPC (rxn53708)
Consumed in:
- ATP + CoA + Nonanoate <=> PPi + AMP + Nonanoyl-CoA (rxn53795)
- ATP + H+ + Nonanoate <=> PPi + nonanoyl-AMP (rxn56061)
- ATP + NADPH + H+ + Nonanoate <=> NADP + PPi + AMP + nonanal (rxn56631)